ABCE1: innate immunity interactions
Curated in InnateDB. Organism: Homo sapiens.

- RNF2 interacts with ABCE1 (physical association). anti bait coimmunoprecipitation, epithelial cell, prostate gland, PMID 24457600; affinity chromatography technology, PMID 24457600